Lipid IV(A) biosynthesis in Brucella abortus (strain S19)

Class: Glycolipid biosynthesis

Sub-pathway: lipid IV(A) from (3R)-3-hydroxytetradecanoyl-[acyl-carrier-protein] and UDP-N-acetyl-alpha-D-glucosamine
Step 1 of 6: Acyl-[acyl-carrier-protein]--UDP-N-acetylglucosamine O-acyltransferase, gene lpxA (BAbS19_I10910), UniProt B2S601, EC 2.3.1.129
  a (3R)-hydroxyacyl-[ACP] + UDP-N-acetyl-alpha-D-glucosamine = a UDP-3-O-[(3R)-3-hydroxyacyl]-N-acetyl-alpha-D-glucosamine + holo-[ACP] [RHEA:67812]
  Location: Cytoplasm
  Evidence for the pathway: by sequence model
Step 2 of 6: UDP-3-O-acyl-N-acetylglucosamine deacetylase, gene lpxC (BAbS19_I13490), UniProt B2S6P7, EC 3.5.1.108
  a UDP-3-O-[(3R)-3-hydroxyacyl]-N-acetyl-alpha-D-glucosamine + H2O = a UDP-3-O-[(3R)-3-hydroxyacyl]-alpha-D-glucosamine + acetate [RHEA:67816]
  Cofactors: Zn(2+)
  Evidence for the pathway: by sequence model
Step 6 of 6: Tetraacyldisaccharide 4'-kinase, gene lpxK (BAbS19_II02000), UniProt B2SD13, EC 2.7.1.130
  a lipid A disaccharide + ATP = a lipid IVA + ADP + H(+) [RHEA:67840]
  Evidence for the pathway: by sequence model
